# ATRX mutation
KEGG variant 546v1, Homo sapiens
Type: Loss of function
Gene: ATRX  ATRX chromatin remodeler

Variations:
  mutations; OmimVar: 300032

Networks:
  Chromosome cohesion and segregation (nt06512)

Diseases:
  ATR-X syndrome (H01752)
  X-linked intellectual disability-hypotonic facies syndrome (H02583)

References:
  Gibbons RJ et al. Mutations in a putative global transcriptional regulator cause X-linked mental retardation with alpha-thalassemia (ATR-X syndrome). Cell 80:837-45 (1995) PMID:7697714
  Ritchie K et al. Loss of ATRX leads to chromosome cohesion and congression defects. J Cell Biol 180:315-24 (2008) doi:10.1083/jcb.200706083
